Xylose Degradation (MetaCyc pathway class)

ModelSEED biochemistry holds 20 reactions in this class.

Broader classes: Sugar Degradation; Carbohydrate Degradation; Degradation/Utilization/Assimilation

Pathways whose reactions all fall in this class (5):
- D-xylose degradation I (5 reactions)
- D-xylose degradation II (2 reactions)
- D-xylose degradation III (6 reactions)
- D-xylose degradation IV (7 reactions)
- D-xylose degradation V (6 reactions)